# SLAM
Organism: Homo sapiens
Source: ICELLNET complex, subfamily

Members (6):
- CD2, CD244, CD48, CD84, SLAMF1, SLAMF6